MNXR164097: reaction in the MetaNetX namespace

Reaction: CO2 (MNXM13) + excited state firefly oxyluciferin (MNXM735574) = firefly oxyluciferin-dioxetanone (MNXM818589)
Mass and charge balanced.
Compounds:
- CO2 (MNXM13; chebi:16526), CO2, charge 0, SMILES O=C=O
- excited state firefly oxyluciferin (MNXM735574; metacycM:OXIDIZED-PHOTINUS-LUCIFERIN), C10H6N2O2S2, charge 0, SMILES O=C1CSC(C2=NC3=CC=C(O)C=C3S2)=N1
- firefly oxyluciferin-dioxetanone (MNXM818589; metacycM:CPD-20239), C11H6N2O4S2, charge 0, SMILES O=C1OOC12CSC(C1=NC3=CC=C(O)C=C3S1)=N2

The same reaction in each source database:
- MetaCyc RXN-18848: firefly oxyluciferin-dioxetanone => excited state firefly oxyluciferin + CO2
